In darkness, photoreceptor metabolism is similar to adult neurons
Rod metabolic demand drives progression in retinopathies. Michael K. Lin, et al. Taiwan J Ophthalmol. 2015 Jul-Sep;5(3):105-108. PMC5602704, Fig. 1

(A) In darkness, photoreceptor metabolism is similar to adult neurons. Glucose is catabolized through glycolysis, the TCA cycle, and oxidative phosphorylation, generating NAD+ and a large amount of ATP along with ROS. (B) In light, photoreceptor metabolism is similar to that of stem cells. Glucose undergoes glycolysis to form pyruvate, which is not further catabolized by the TCA cycle but is metabolized by the pentose phosphate pathway, generating several molecules of NADPH. NADPH is used for anabolic production of fatty acids, proteins, nucleic acids, and 11-cis retinal. ADP = adenosine diphosphate; ATP = adenosine triphosphate; HIF1 = hypoxia inducible factor 1; NFκB = nuclear factor kappa beta; PKM = pyruvate kinase muscle isozyme; ROS = reactive oxygen species; TCA = tricarboxylic acid; NADH = nicotinamide adenine dinucleotide (reduced); NAD+ = nicotinamide adenine dinucleotide (oxidized); PDH = pyruvate dehydrogenase; pAMPK = phosphorylated adenosine monophosphate activated protein kinase; NADPH = nicotinamide adenine dinucleotide phosphate; Ser = serine; Gly = glycine; GSSG = glutathione disulfide; GSH = glutathione.
